Relations of Homo sapiens NR4A1 in PhosphoSitePlus, through Pathway Commons

NR4A1 has its phosphorylation controlled by AKT1 [PMID 11274386, 16434970, 18669648, 21712546, 22322096, 25581517 and 2 more]; CSNK2A1 [PMID 22789442]; MAPK1 [PMID 22002310]; MAPK8 [PMID 17023523, 22002310]; STK4 [PMID 36623453].